HOXD10 (Homo sapiens): relations recorded in Comparative Toxicogenomics Database
This database curates links between chemicals and genes. Its gene-to-gene pairs are inferred by rule, often only because both genes are linked to the same chemical, so the cited papers may not show a direct effect.

HOXD10 has its expression controlled by ESR2.
HOXD10 is affected by 17beta-estradiol [PMID 20404318]; 2,3,7,8-tetrachlorodibenzodioxine [PMID 17101203]; S-(1,2-dichlorovinyl)-L-cysteine [PMID 35811015]; Silver [PMID 26551752]; aflatoxin B1 [PMID 27153756, 30157460]; aldehyde [PMID 25014914]; all-trans-retinoic acid [PMID 23724009]; arsenite(3-) [PMID 23974009]; benzo[a]pyrene [PMID 27901495]; butanal [PMID 26079696]; cadmium atom [PMID 23369406]; cisplatin [PMID 27392435]; formaldehyde [PMID 27905399]; lipopolysaccharide [PMID 35811015]; pentanal [PMID 26079696]; propanal [PMID 26079696]; valproic acid [PMID 19101580].